Left side:
- (4Z,7Z,10Z,13Z,16Z,19Z)-docosahexaenoyl-CoA [(4Z,7Z,10Z,13Z,16Z,19Z)-docosahexaenoyl-CoA(4−)]: CHEBI:74298; formula C43H62N7O17P3S, charge -4; SMILES CC/C=C\C/C=C\C/C=C\C/C=C\C/C=C\C/C=C\CCC(=O)SCCNC(=O)CCNC(=O)[C@H](O)C(C)(C)COP(=O)([O-])OP(=O)([O-])OC[C@H]1O[C@@H](n2cnc3c(N)ncnc32)[C@H](O)[C@@H]1OP(=O)([O-])[O-]
- oxidized [electron-transfer flavoprotein]: GENERIC:10685; reactive part FAD (CHEBI:57692)
- H(+) [hydron]: CHEBI:15378; formula H, charge 1; SMILES [H+]
Right side:
- (2E,4Z,7Z,10Z,13Z,16Z,19Z)-docosaheptaenoyl-CoA [(2E,4Z,7Z,10Z,13Z,16Z,19Z)-docosaheptaenoyl-CoA(4−)]: CHEBI:77559; formula C43H60N7O17P3S, charge -4; SMILES CC/C=C\C/C=C\C/C=C\C/C=C\C/C=C\C/C=C\C=C\C(=O)SCCNC(=O)CCNC(=O)[C@H](O)C(C)(C)COP(=O)([O-])OP(=O)([O-])OC[C@H]1O[C@@H](n2cnc3c(N)ncnc32)[C@H](O)[C@@H]1OP(=O)([O-])[O-]
- reduced [electron-transfer flavoprotein]: GENERIC:10686; reactive part FADH2 (CHEBI:58307)
Reaction SMILES (left to right): CC/C=C\C/C=C\C/C=C\C/C=C\C/C=C\C/C=C\CCC(=O)SCCNC(=O)CCNC(=O)[C@H](O)C(C)(C)COP(=O)([O-])OP(=O)([O-])OC[C@H]1O[C@@H](N2C=NC3=C2N=CN=C3N)[C@H](O)[C@@H]1OP(=O)([O-])[O-].CC1=CC2=C(C=C1C)N(C[C@H](O)[C@H](O)[C@H](O)COP(=O)([O-])OP(=O)([O-])OC[C@H]1O[C@@H](N3C=NC4=C3N=CN=C4N)[C@H](O)[C@@H]1O)C1=NC(=O)[N-]C(=O)C1=N2.[H+]>>CC/C=C\C/C=C\C/C=C\C/C=C\C/C=C\C/C=C\C=C\C(=O)SCCNC(=O)CCNC(=O)[C@H](O)C(C)(C)COP(=O)([O-])OP(=O)([O-])OC[C@H]1O[C@@H](N2C=NC3=C2N=CN=C3N)[C@H](O)[C@@H]1OP(=O)([O-])[O-].CC1=CC2=C(C=C1C)N(C[C@H](O)[C@H](O)[C@H](O)COP(=O)([O-])OP(=O)([O-])OC[C@H]1O[C@@H](N3C=NC4=C3N=CN=C4N)[C@H](O)[C@@H]1O)C1=C(N2)C(=O)NC(=O)N1
Status: approved, chemically balanced.

Literature: PMID:16020546

These participants make up RHEA:48184: (4Z,7Z,10Z,13Z,16Z,19Z)-docosahexaenoyl-CoA + oxidized [electron-transfer flavoprotein] + H(+) = (2E,4Z,7Z,10Z,13Z,16Z,19Z)-docosaheptaenoyl-CoA + reduced [electron-transfer flavoprotein]
